Regulon: Glycine regulon
Organism: Shewanella sp W3-18-1
Source: RegPrecise 3
Regulator type: RNA regulatory element
Size: 1 genes in 1 operons
Method: comparative genomics reconstruction; positions are relative to the first gene's start codon
Biological process: Glycine metabolism
Effector: Glycine
Regulator family: RF00504
Regulog: Glycine - Shewanellaceae

Regulated operons:
- glyP. Element: TGAAGGTAGCAGGAG... at -462 (score 40.2); CTCTGGAGAGACTAC... at -312 (score 53.3). Genes: glyP (Sputw3181_0800): Sodium/glycine symporter GlyP.
